Protein ubiquitination in Human herpesvirus 2 (HHV-2) (Human herpes simplex virus 2)

Class: Protein modification

Member: E3 ubiquitin ligase ICP22, gene US1, UniProt P14379
  Location: Host nucleus
  Function: Functions as an E3 ubiquitin ligase and plays a role in the inhibition of innate immunity by preventing IFN-mediated signaling. Induces the ubiquitination and degradation of host STAT1, STAT2 and IRF9, resulting in the blockade of ISGF3 nuclear translocation.
  Evidence for the pathway: by similarity
